HDG11, homeobox-leucine zipper protein HDG11 (Arabidopsis thaliana)
============================================================

Lipid-related gene in the LIPID MAPS Proteome Database (LMP010475). Gene ID 843671. UniProt Q9FX31.

Synonyms: ATHDG11; EDT1; ENHANCED DROUGHT TOLERANCE 1; HDG11; homeodomain GLABROUS 11; HOMEODOMAIN GLABROUS 11; T9L24.43; T9L24_43
Alternate names: homeobox-leucine zipper protein HDG11
Summary: Encodes a homeobox-leucine zipper family protein belonging to the HD-ZIP IV family. It is involved in trichome branching.
Disruption Phenotype: Plants show excess branching of trichomes. {ECO:0000269 PubMed:16778018}.
Function: Probable transcription factor. {ECO:0000250}.
Similarity: Belongs to the HD-ZIP homeobox family. Class IV subfamily. {ECO:0000305}.
Similarity: Contains 1 homeobox DNA-binding domain. {ECO:0000255 PROSITE-ProRule:PRU00108}.
Similarity: Contains 1 START domain. {ECO:0000255 PROSITE- ProRule:PRU00197}.
Subcellular Location: Nucleus {ECO:0000305}.
Tissue Specificity: Expressed in apical meristems and young epidermal tissue including trichomes and stipules. Expressed in lateral root tips, the L1 layer of apical inflorescence meristems and early flower primordia, carpel and petal epidermis, stigma papillae, ovule primordia, nucellus and embryo. {ECO:0000269 PubMed:16778018}.
GO function: lipid binding (IEA); sequence-specific DNA binding (IEA); sequence-specific DNA binding transcription factor activity (IDA)
GO process: transcription, DNA-templated (IEA); trichome branching (IMP)
GO component: nucleus (IDA)
Domains: Homeobox domain; Homeobox, conserved site; Homeodomain-like; START-like domain; START_lipid-bd_dom